Warburg effect
Development of Glucose Transporter (GLUT) Inhibitors. Elena S. Reckzeh, et al. European J Org Chem. 2020 May 3;2020(16):2321-2329. PMC7217229, F1

The Warburg effect. The preferred pathway for glucose metabolism in differentiated cells (a) and proliferative tissue (b). GLUT=facilitative glucose transporters; TCA=tricarboxylic acid cycle; OXPHOS=oxidative phosphorylation. Adapted from Reckzeh et al.

Possible Homo sapiens genes, matched automatically to the figure's text: SLC2A1, DUOXA1
